metallo-beta-lactamase family protein
KEGG ortholog K07576

## Functional classification
  KEGG Orthology (KO) > Not Included in Pathway or Brite > Unclassified: genetic information processing > Translation

## Genes in model organisms
  Pseudomonas aeruginosa PAO1: PA3614

## Cross-references
  COG: COG1236

## References
  Ishikawa H et al. Crystal structure of TTHA0252 from Thermus thermophilus HB8, a RNA degradation protein of the metallo-beta-lactamase superfamily. J Biochem 140:535-42 (2006) doi:10.1093/jb/mvj183
